The Effect of Preservation Temperature on Liver, Kidney, and Pancreas Tissue ATP in Animal and Preclinical Human Models
The Effect of Preservation Temperature on Liver, Kidney, and Pancreas Tissue ATP in Animal and Preclinical Human Models. Maria Irene Bellini, et al. J Clin Med. 2019 Sep;8(9):1421. PMC6780500, Figure 2

Despite restoration of oxygen supply, a lower temperature during hypothermic machine perfusion (HMP) or subnormothermic machine perfusion (SNMP) of the liver seems to be associated with slower metabolic rates, thus there is a reduction in conversion of succinate to fumarate and reduction in overall electron flow through Complex I to inter-membrane mitochondrial space. Instead, the electron flow through the complexes is uninterrupted, which drives activity of adenosine triphosphate (ATP) synthase for ATP recovery. Other pathways are suggested to help resynthesise tissue adenosine diPhosphate (ADP) and ATP, such as the purine salvage pathway.

Possible Homo sapiens genes, matched automatically to the figure's text: WDTC1, MFAP1
